DDEF1-CTTN-PXN complex

Organism: Homo sapiens

Subunits
Src substrate cortactin (CTTN, UniProt Q14247). Contributes to the organization of the actin cytoskeleton and cell shape (PubMed:21296879). Plays a role in the formation of lamellipodia and in cell migration. Plays a role in the regulation of neuron morphology, axon growth and formation of neuronal growth cones (By similarity). Through its interaction with CTTNBP2, involved in the regulation of neuronal spine density (By similarity). Plays a role in the invasiveness of cancer cells, and the formation of metastases (PubMed:16636290). Plays a role in focal adhesion assembly and turnover (By similarity). In complex with ABL1 and MYLK regulates cortical actin-based cytoskeletal rearrangement critical to sphingosine 1-phosphate (S1P)-mediated endothelial cell (EC) barrier enhancement (PubMed:20861316). Plays a role in intracellular protein transport and endocytosis, and in modulating the levels of potassium channels present at the cell membrane (PubMed:17959782). Plays a role in receptor-mediated endocytosis via clathrin-coated pits (By similarity). Required for stabilization of KCNH1 channels at the cell membrane (PubMed:23144454).
Arf-GAP with SH3 domain, ANK repeat and PH domain-containing protein 1 (ASAP1, UniProt Q9ULH1). Possesses phosphatidylinositol 4,5-biphosphate-dependent GTPase-activating protein activity for ARF1 (ADP ribosylation factor 1) and ARF5 and a lesser activity towards ARF6. May coordinate membrane trafficking with cell growth or actin cytoskeleton remodeling by binding to both SRC and PIP2. May function as a signal transduction protein involved in the differentiation of fibroblasts into adipocytes and possibly other cell types
Paxillin (PXN, UniProt P49023). Cytoskeletal protein involved in actin-membrane attachment at sites of cell adhesion to the extracellular matrix (focal adhesion).